# Ephemerovirus glycoprotein
KEGG ortholog K24588
Symbol: G
